A KEGG ortholog group

Pathways:
  ATP-dependent chromatin remodeling (map03082)

Functional classification:
  KEGG Orthology (KO) > Brite Hierarchies > Protein families: genetic information processing > Transcription machinery
  KEGG Orthology (KO) > Brite Hierarchies > Protein families: genetic information processing > Chromosome and associated proteins
  Transcription machinery > Eukaryotic type > RNA polymerase I system > Other transcription-related factors > NoRC (nucleolar remodeling complex)
  Chromosome and associated proteins > Eukaryotic type > Chromatin remodeling factors > NORC complex

Name of this ortholog: bromodomain adjacent to zinc finger domain protein 2A
KEGG ortholog K15224
Symbol: BAZ2A, TIP5

Genes in model organisms:
  Homo sapiens (human): BAZ2A
  Mus musculus (house mouse): Baz2a
  Rattus norvegicus (rat): Baz2a
  Danio rerio (zebrafish): baz2a

References:
  Nemeth A et al. The chromatin remodeling complex NoRC and TTF-I cooperate in the regulation of the mammalian rRNA genes in vivo. Nucleic Acids Res 32:4091-9 (2004) doi:10.1093/nar/gkh732
